Pathway: sphingolipid metabolism
Organism: Eremothecium gossypii (strain ATCC 10895 / CBS 109.51 / FGSC 9923 / NRRL Y-1056) (Yeast) (Ashbya gossypii)

Class: Lipid metabolism

Member: 3-ketodihydrosphingosine reductase TSC10, gene TSC10 (AEL164C), UniProt Q758B6, EC 1.1.1.102
  3-oxosphinganine + NADPH + H(+) => sphinganine + NADP(+) [RHEA:22640]
  Location: Endoplasmic reticulum membrane; Single-pass membrane protein
